Reaction: 2-Hydroxy-1-naphthoic acid + CYP73A1 <-> Enzyme-inhibitor complex (SABIO-RK)

Helianthus tuberosus: trans-cinnamate 4-monooxygenase (EC 1.14.14.91), CYP73A1 (Q04468). Source: Design of fluorescent substrates and potent inhibitors of CYP73As, P450s that catalyze 4-hydroxylation of cinnamic acid in higher plants (PMID 9398253).
  2-Hydroxy-1-naphthoic acid + CYP73A1 => Enzyme-inhibitor complex; tissue tuber